Ortholog: large subunit ribosomal protein L28e
KEGG ortholog K02903
Symbol: RP-L28e, RPL28

[Pathways]
Ribosome (map03010)
Coronavirus disease - COVID-19 (map05171)

[Functional classification]
KEGG Orthology (KO) > Brite Hierarchies > Protein families: genetic information processing > Ribosome
Ribosome > Ribosomal proteins > Eukaryotes > Large subunit
Ribosomal proteins [br01610.html] > Ribosomal proteins in prokaryotes and eukaryotes

[Genes in model organisms]
Homo sapiens (human): RPL28
Mus musculus (house mouse): Rpl28
Drosophila melanogaster (fruit fly): RpL28
Caenorhabditis elegans (nematode): rpl-28
Arabidopsis thaliana (thale cress): AT2G19730, AT4G29410
Rattus norvegicus (rat): Rpl28l4, Rpl28l2, Rpl28, Rpl28l3
Danio rerio (zebrafish): rpl28
Schizosaccharomyces pombe (fission yeast): rpl44
Oryza sativa japonica (Japanese rice): 4327674, 4331176, 4339475

[Cross-references]
GO: 0022625

[References]
Odintsova TI et al. Characterization and analysis of posttranslational modifications of the human large cytoplasmic ribosomal subunit proteins by mass spectrometry and Edman sequencing. J Protein Chem 22:249-58 (2003) doi:10.1023/a:1025068419698
